Relations of Homo sapiens MIR1243 in Comparative Toxicogenomics Database, through Pathway Commons

MIR1243 is affected by Carbon [PMID 26068961]; chromium(6+) [PMID 35101437].